Enzyme: Transferred to 3.6.3.9
EC 3.6.1.37
Class: Hydrolases > Acting on acid anhydrides > In phosphorus-containing anhydrides

[Comment]
  Transferred entry: Na+/K+ exchanging ATPase. Now EC 3.6.3.9, Na+/K+-exchanging ATPase

[History]
  EC 3.6.1.37 created 1984, deleted 2000
